Reaction: NADP+ + 14-Demethyllanosterol <-> H+ + NADPH + 4,4-Dimethyl-5alpha-cholesta-8,14,24-trien-3beta-ol (SABIO-RK)